glucosyl-(heptosyl)2-Kdo2-lipid A (cpd26538) in ModelSEED biochemistry

formula C130H230N2O56P2, charge -6, mass 2784.0; SMILES CCCCCCCCCCCCCC(=O)O[C@H](CCCCCCCCCCC)CC(=O)O[C@@H]1[C@@H](NC(=O)C[C@@H](CCCCCCCCCCC)OC(=O)CCCCCCCCCCC)[C@H](OC[C@H]2O[C@H](OP(=O)([O-])[O-])[C@H](NC(=O)C[C@H](O)CCCCCCCCCCC)[C@@H](OC(=O)C[C@H](O)CCCCCCCCCCC)[C@@H]2O)O[C@H](CO[C@]2(C(=O)[O-])C[C@@H](O[C@]3(C(=O)[O-])C[C@@H](O)[C@@H](O)[C@@H]([C@H](O)CO)O3)[C@@H](O[C@H]3O[C@H]([C@@H](O)CO)[C@@H](O)[C@H](O[C@@H]4O[C@H]([C@H](O)CO)[C@@H](O)[C@H](O[C@H]5O[C@H](CO)[C@@H](O)[C@H](O)[C@H]5O)[C@@H]4O)[C@@H]3O)[C@@H]([C@H](O)CO)O2)[C@H]1OP(=O)([O-])[O-]; InChIKey UMRPQNDYTAXFNB-YQSJXLRCSA-H

Synonyms: Rc LPS

MetaCyc CPD0-932

Formed in:
- heptosyl-heptosyl-kdo2-lipidA + UDP-GLUCOSE <=> UDP + H+ + glucosyl-(heptosyl)2-Kdo2-lipid A (rxn26102, EC 2.4.1.58)
- UDP-glucose + heptosyl-heptosyl-kdo2-lipidA <=> UDP + H+ + glucosyl-(heptosyl)2-Kdo2-lipid A (rxn37435, EC 2.4.1.58)
Consumed in:
- ATP + glucosyl-(heptosyl)2-Kdo2-lipid A <=> ADP + H+ + glucosyl-(heptosyl)2-Kdo2-lipid A-phosphate (rxn26106, EC 2.7.1.-)